MNXR206735: reaction in the MetaNetX namespace

Reaction: PGH3 = prostaglandin-e3
Mass and charge balanced.
Compounds:
- PGH3 (MNXM1560461; vmhM:CE7088), C20H29O5, charge -1, SMILES CC/C=C/C[C@@H](O)C=C[C@@H]1[C@@H](CC=CCCCC(=O)[O-])[C@@H]2C[C@H]1OO2
- prostaglandin-e3 (MNXM1560469; vmhM:HC02213), C20H29O5, charge -1, SMILES CC/C=C\C[C@H](O)C=C[C@H]1[C@H](O)CC(=O)[C@@H]1C/C=C/CCCC(=O)[O-]

The same reaction in each source database:
- VMH RE3496C: PGH3 => prostaglandin-e3
- VMH RE3496N: PGH3 => prostaglandin-e3
